Gluconeogenesis in Ectopseudomonas mendocina (strain ymp) (Pseudomonas mendocina)

Class: Carbohydrate biosynthesis

Member: Fructose-1,6-bisphosphatase class 1, gene fbp (Pmen_0508), UniProt A4XPL2, EC 3.1.3.11
  beta-D-fructose 1,6-bisphosphate + H2O = beta-D-fructose 6-phosphate + phosphate [RHEA:11064]
  Cofactors: Mg(2+)
  Location: Cytoplasm
  Evidence for the pathway: by sequence model
Member: Phosphoenolpyruvate carboxykinase (ATP), gene pckA (Pmen_0368), UniProt A4XP75, EC 4.1.1.49
  oxaloacetate + ATP = phosphoenolpyruvate + ADP + CO2 [RHEA:18617]
  Cofactors: Mn(2+)
  Location: Cytoplasm
  Function: Involved in the gluconeogenesis. Catalyzes the conversion of oxaloacetate (OAA) to phosphoenolpyruvate (PEP) through direct phosphoryl transfer between the nucleoside triphosphate and OAA.
  Evidence for the pathway: by sequence model
Member: Glucose-6-phosphate isomerase, gene pgi (Pmen_3594), UniProt A4XYC6, EC 5.3.1.9
  alpha-D-glucose 6-phosphate = beta-D-fructose 6-phosphate [RHEA:11816]
  Location: Cytoplasm
  Evidence for the pathway: by sequence model
Member: Triosephosphate isomerase, gene tpiA (Pmen_3612), UniProt A4XYE4, EC 5.3.1.1
  D-glyceraldehyde 3-phosphate = dihydroxyacetone phosphate [RHEA:18585]
  Location: Cytoplasm
  Evidence for the pathway: by sequence model
